MNXR142687: Biomass Mtb 9 60atp

Reaction: 60 ADP (MNXM40333) + 60 phosphate (MNXM9) = BIOMASS + 0.001211 Acyl phosphatidylinositol mannoside tetra-mannose (tuberculosis) (MNXM10580) + 0.000731 Arabinan-arabinofuranose-galactofuranosyl(30)-rhamanosyl-N-acetylglucosamyl-undecaprenyl diphosphate (M tb) (MNXM10733) + 0.00179 PIM2 (MNXM107973) + 0.005859 Cardiolipin (dihexadecanoyl, dimethylstearoyl) (MNXM10889) + 0.235152 hexadecanoate (MNXM108) + 0.243651 GMP (MNXM1101285) + 0.250951 CMP (MNXM1103302) + 0.131604 UMP (MNXM1104823) + 0.405957 L-alanine (MNXM1105732) + 0.230181 N-acetyl-alpha-D-glucosamine 1-phosphate (MNXM1105798) + 0.204706 L-leucine (MNXM1106761) + 0.095802 10-methylstearic acid (MNXM1106999) + 0.002793 UDP-N-acetyl-alpha-D-muramate (MNXM1107410) + 0.040617 L-histidine (MNXM1107769) + 0.047699 L-asparagine (MNXM1107821) + 0.01094 (9Z)-hexadecenoate (MNXM1107900) + 0.021723 D-ribose (MNXM1108051) + 0.001274 Di-acyl phosphatidylinositol mannoside di-mannose (tuberculosis) (MNXM11348) + 0.138034 L-proline (MNXM114) + 0.001498 Iron(III) chelated carboxymycobactin T (R=8 carbon, final carbon is carboxyl group) (MNXM11903) + 0.001184 Phenolic glycolipid (Mtb) (MNXM12630) + 0.00581 Phosphatidylglycerol (dimethylstearoyl, C19:0) (MNXM12653) + 0.001106 Tetramycolyl hexaarabinoside (tdm1 + tdm2 +tre) (Mtb) (MNXM13010) + 0.0011 Tetramycolyl hexaarabinoside (tdm1 + tdm3 + tre) (Mtb) (MNXM13011) + 0.001104 Tetramycolyl hexaarabinoside (tdm1 + tdm4 + tre) (Mtb) (MNXM13012) + 0.001097 Tetramycolyl hexaarabinoside (tdm2 + tdm3 + tre) (Mtb) (MNXM13013) + 0.000977 Undecaprenyl-diphospho-N-glycolylmuramoyl-(N-acetylglucosamine)-L-ala-D-glu-meso-2,6-diaminopimeloyl-D-ala-D-ala (MNXM13230) + 0.163152 D-glucose (MNXM1364061) + 0.095065 D-mannose (MNXM1364107) + 0.00797 alpha,alpha-trehalose (MNXM1364185) + 0.03909 L-lysine (MNXM1364268) + 0.009849 (9Z)-octadecenoate (MNXM1364393) + 0.055474 D-Galactose (MNXM1364488) + 0.120308 L-aspartate (MNXM1364497) + 0.135712 L-threonine (MNXM142) + 0.01885 Peptidoglycan subunit (for Mycobacterium tuberculosis) (MNXM148420) + 0.002076 Phosphatidylinositol mannoside (tuberculosis) (MNXM162771) + 0.058352 hexacosanoate (MNXM1833) + 0.205827 L-valine (MNXM199) + 0.034837 octadecanoate (MNXM236) + 0.003653 dTMP (MNXM257) + 0.006663 dCMP (MNXM266) + 0.015676 eicosanoate (MNXM2976) + 0.335808 glycine (MNXM29) + 0.012193 tetradecanoate (MNXM314) + 0.004061 1,2-dihexadecanoyl-sn-glycero-3-phosphoethanolamine (MNXM32178) + 0.05812 L-glutamine (MNXM37) + 60 ATP (MNXM3) + 0.006474 2-O-sulfo-alpha,alpha-trehalose (MNXM40917) + 0.003492 dAMP (MNXM432) + 0.001488 Acyl phosphatidylinositol mannoside di-mannose (tuberculosis) (MNXM4431) + 0.006491 alpha,alpha-trehalose 6-phosphate (MNXM448) + 0.003291 Keto mycolate (1 cyclopropanated rings) (MNXM5196) + 0.006798 1,2-sn-glycerol 3-phosphate (MNXM5402) + 0.000263 Phenol phthiocerol dimycocerosate (Mtb) (MNXM5891) + 0.011003 mycolate (MNXM62714) + 0.001681 a 1,2-diacyl-sn-glycero-3-phospho-[alpha-D-6-acyl-mannopyranosyl-(1<->6)-D-myo-inositol] (MNXM7024) + 0.001335 Acyl phosphatidylinositol mannoside tri-mannose (tuberculosis) (MNXM7025) + 0.001008 Undecaprenyl-diphospho-N-acetylmuramoyl-(N-acetylglucosamine)-L-alanyl-gamma-D-glutamyl-L-lysyl-D-alanyl-D-alanine (MNXM728116) + 0.139026 AMP (MNXM728294) + 0.087731 L-isoleucine (MNXM728337) + 0.00724 1,2-dihexadecanoyl-sn-glycero-3-phosphate (MNXM731668) + 0.006487 dipalmitoyl phosphatidylglycerol (MNXM734041) + 0.006659 dGMP (MNXM736654) + 0.143397 L-serine (MNXM737787) + 0.022 L-cysteine (MNXM738068) + 0.034889 L-methionine (MNXM738804) + 0.120416 L-arginine (MNXM739527) + 0.000986 Undecaprenyl-diphospho-N-acetylmuramoyl-(N-acetylglucosamine)-L-ala-D-glu-meso-2,6-diaminopimeloyl-D-ala-D-ala (MNXM739668) + 0.090007 L-glutamate (MNXM741173) + 0.001402 Mycobactin S (MNXM741407) + 0.020124 L-tryptophan (MNXM741553) + 0.048102 L-phenylalanine (MNXM741664) + 0.003338 Keto mycolate (2 cyclopropanated rings) (MNXM7466) + 0.003365 Methoxy mycolate (1 cyclopropanated ring) (MNXM7521) + 0.00784 Methyl behenic acid (MNXM7525) + 0.01885 Peptidoglycan subunit (for Mycobacterium tuberculosis) (MNXM7631) + 0.006453 Phenol palmitic acid (MNXM7638) + 0.00613 Phosphatidylglycerol (hexadecanoyl, methylstearoyl) (MNXM7649) + 0.001266 Phosphatidylinositol mannoside penta-mannose (tuberculosis) (MNXM7655) + 0.001403 Phosphatidylinositol mannoside tetra-mannose (tuberculosis) (MNXM7656) + 0.001573 Phosphatidylinositol mannoside tri-mannose (tuberculosis) (MNXM7657) + 0.001154 PIM6 (MNXM76599) + 0.000273 Phthiocerol dimycocerosate A (Mtb) (MNXM7674) + 0.031756 L-tyrosine (MNXM76) + 0.006407 1,2-sn-glycerol 3-phosphate (MNXM7962) + 0.001137 sulfolipid I (MNXM83045) + 0.001176 tetra-acyl trehalose + 0.001008 undecaprenyldiphospho-N-acetyl-(N-acetylglucosaminyl)muramoyl-L-alanyl-D-glutamyl-L-lysyl-D-alanyl-D-alanine (MNXM88512) + 0.025359 glycerol (MNXM89612) + 0.001251 Penta-acyl trehalose (MNXM8996) + 60 H2O (WATER)
Not balanced or not checked.

The same reaction in each source database:
- BiGG BIOMASS_Mtb_9_60atp (Biomass Mtb 9 60atp): 60 ADP C10H12N5O10P2 + 60 H+ + 60 Phosphate = BIOMASS + 0.230181 N-Acetyl-D-glucosamine 1-phosphate + 0.405957 L-Alanine + 0.139026 AMP C10H12N5O7P + 0.120416 L-Arginine + 0.047699 L-Asparagine + 0.120308 L-Aspartate + 60 ATP C10H12N5O13P3 + 0.250951 CMP C9H12N3O8P + 0.022 L-Cysteine + 0.003492 DAMP C10H12N5O6P + 0.006663 DCMP C9H12N3O7P + 0.006659 DGMP C10H12N5O7P + 0.003653 DTMP C10H13N2O8P + 0.055474 D-Galactose + 0.163152 D-Glucose + 0.05812 L-Glutamine + 0.090007 L-Glutamate + 0.335808 Glycine + 0.025359 Glycerol + 0.243651 GMP C10H12N5O8P + 60 H2O H2O + 0.235152 Hexadecanoate (n-C16:0) + 0.01094 Hexadecenoate (n-C16:1) + 0.040617 L-Histidine + 0.087731 L-Isoleucine + 0.204706 L-Leucine + 0.03909 L-Lysine + 0.095065 D-Mannose + 0.034889 L-Methionine + 0.034837 Octadecanoate (n-C18:0) + 0.009849 Octadecenoate (n-C18:1) + 0.00724 1,2-dihexadecanoyl-sn-glycerol 3-phosphate + 0.004061 Phosphatidylethanolamine (dihexadecanoyl, n-C16:0) + 0.006487 Phosphatidylglycerol (dihexadecanoyl, n-C16:0) + 0.048102 L-Phenylalanine + 0.138034 L-Proline + 0.021723 D-Ribose + 0.143397 L-Serine + 0.135712 L-Threonine + 0.00797 Trehalose + 0.006491 Alpha,alpha'-Trehalose 6-phosphate + 0.020124 L-Tryptophan + 0.012193 Tetradecanoate (n-C14:0) + 0.031756 L-Tyrosine + 0.000986 Undecaprenyl-diphospho-N-acetylmuramoyl-(N-acetylglucosamine)-L-ala-D-glu-meso-2,6-diaminopimeloyl-D-ala-D-ala + 0.002793 UDP-N-acetylmuramate + 0.131604 UMP C9H11N2O9P + 0.205827 L-Valine + 0.058352 Hexacosanoate  n C260  C26H51O2 + 0.011003 Mycolate  (2 cyclopropanated rings) + 0.003338 Keto mycolate (2 cyclopropanated rings) + 0.003291 Keto mycolate (1 cyclopropanated rings) + 0.003365 Methoxy mycolate (1 cyclopropanated ring) + 0.001137 Sulfonated tetra-acyl trehalose + 0.006474 Trehalose 2 sulfate + 0.001176 Tetra-acyl trehalose + 0.000263 Phenol phthiocerol dimycocerosate (Mtb) + 0.001008 Undecaprenyl-diphospho-N-acetylmuramoyl-(N-acetylglucosamine)-L-alanyl-gamma-D-glutamyl-L-lysyl-D-alanyl-D-alanine + 0.01885 Peptidoglycan subunit (for Mycobacterium tuberculosis) + 0.001008 Undecaprenyl-diphospho-N-acetylmuramoyl-(N-acetylglucosamine)-L-alanyl-D-glutamyl-L-lysyl-D-alanyl-D-alanine + 0.01885 Peptidoglycan subunit (for Mycobacterium tuberculosis) + 0.006453 Phenol palmitic acid + 0.00581 Phosphatidylglycerol (dimethylstearoyl, C19:0) + 0.00613 Phosphatidylglycerol (hexadecanoyl, methylstearoyl) + 0.001184 Phenolic glycolipid (Mtb) + 0.000273 Phthiocerol dimycocerosate A (Mtb) + 0.001251 Penta-acyl trehalose + 0.001402 Mycobactin S + 0.001274 Di-acyl phosphatidylinositol mannoside di-mannose (tuberculosis) + 0.001488 Acyl phosphatidylinositol mannoside di-mannose (tuberculosis) + 0.00179 Phosphatidylinositol mannoside di-mannose (tuberculosis) + 0.002076 Phosphatidylinositol mannoside (tuberculosis) + 0.001681 Acyl phosphatidylinositol mannoside (tuberculosis) + 0.015676 Arachidic acid + 0.001106 Tetramycolyl hexaarabinoside (tdm1 + tdm2 +tre) (Mtb) + 0.006407 1,2-sn-glycerol 3-phosphate + 0.0011 Tetramycolyl hexaarabinoside (tdm1 + tdm3 + tre) (Mtb) + 0.006798 1,2-sn-glycerol 3-phosphate + 0.001104 Tetramycolyl hexaarabinoside (tdm1 + tdm4 + tre) (Mtb) + 0.000977 Undecaprenyl-diphospho-N-glycolylmuramoyl-(N-acetylglucosamine)-L-ala-D-glu-meso-2,6-diaminopimeloyl-D-ala-D-ala + 0.005859 Cardiolipin (dihexadecanoyl, dimethylstearoyl) + 0.001498 Iron(III) chelated carboxymycobactin T (R=8 carbon, final carbon is carboxyl group) + 0.000731 Arabinan-arabinofuranose-galactofuranosyl(30)-rhamanosyl-N-acetylglucosamyl-undecaprenyl diphosphate (M tb) + 0.00784 Methyl behenic acid + 0.001266 Phosphatidylinositol mannoside penta-mannose (tuberculosis) + 0.001154 Phosphatidylinositol mannoside hexa-mannose (tuberculosis) + 0.001335 Acyl phosphatidylinositol mannoside tri-mannose (tuberculosis) + 0.001211 Acyl phosphatidylinositol mannoside tetra-mannose (tuberculosis) + 0.095802 10-methylstearic acid + 0.001573 Phosphatidylinositol mannoside tri-mannose (tuberculosis) + 0.001403 Phosphatidylinositol mannoside tetra-mannose (tuberculosis) + 0.001097 Tetramycolyl hexaarabinoside (tdm2 + tdm3 + tre) (Mtb)
